Organism: Homo sapiens
Source: CORUM
Cell line: COS cells
Purification: bioluminescence resonance energy transfer; fluorescence microscopy
Reference: PMID 19886671

Subunits (2):
- SCTR (secretin receptor): Secretin receptor
- RAMP3 (receptor activity modifying protein 3): Receptor activity-modifying protein 3

Complex: RAMP3-SCTR complex
RAMP3 coexpression did not alter secretin-induced increases in cAMP production, intracellular calcium mobilization, or phosphorylation of ERK1/2. The three receptor activity-modifying proteins (RAMPs) have been recognized as being important for the trafficking and function of a subset of family B G protein-coupled receptors. The secretin receptor associates specifically with RAMP3, but not with RAMP1 or RAMP2 (PMID: 19886671).
Functions: cAMP biosynthetic process; intracellular calcium ion homeostasis; G protein-coupled receptor signaling pathway; ERK1 and ERK2 cascade
